Pfn1 (MGI:MGI:97549)
Organism: Mus musculus
Type: Gene Ontology causal activity model

Annotated activities:
- Pfn1 has actin monomer sequestering activity [PMID 11274401]
- Pfn1 acts causally upstream of or within regulation of actin polymerization or depolymerization [PMID 11274401]
- Pfn1 acts causally upstream of or within neural tube closure [PMID 10069337]
- Pfn1 acts causally upstream of or within regulation of transcription by RNA polymerase II [PMID 15615774]
- Pfn1 has protein binding; input Mypop [PMID 15615774]
- Pfn1 has protein binding; input Grid2ip [PMID 11826110]
Other statements:
- Pfn1 (located in cytoplasm) [PMID 11274401]
- Pfn1 (located in nucleus) [PMID 15615774]